T-box(His) - Lactobacillaceae
Lactobacillaceae, RegPrecise 3

Biological process: Amino acid metabolism
Effector: His-tRNA
Regulator family: RF00230
Regulator type: RNA regulatory element
Genomes: Lactobacillus plantarum WCFS1 (10 genes); Lactobacillus casei ATCC 334 (10 genes); Lactobacillus fermentum IFO 3956 (10 genes); Lactobacillus rhamnosus GG (11 genes)

Regulated gene orthologs, most conserved first:
- hisZ (ATP phosphoribosyltransferase regulatory subunit (EC 2.4.2.17)): 4 of 4 genomes (lp_2561, LSEI_1435, LAF_0755, LGG_01445)
- hisG (ATP phosphoribosyltransferase catalytic subunit (EC 2.4.2.17)): 4 of 4 genomes (lp_2560, LSEI_1434, LAF_0756, LGG_01444)
- hisD (Histidinol dehydrogenase (EC 1.1.1.23)): 4 of 4 genomes (lp_2559, LSEI_1433, LAF_0757, LGG_01443)
- hisB (Imidazoleglycerol-phosphate dehydratase (EC 4.2.1.19)): 4 of 4 genomes (lp_2558, LSEI_1432, LAF_0758, LGG_01441)
- hisH (Imidazole glycerol phosphate synthase amidotransferase subunit (EC 2.4.2.-)): 4 of 4 genomes (lp_2557, LSEI_1431, LAF_0759, LGG_01440)
- hisA (Phosphoribosylformimino-5-aminoimidazole carboxamide ribotide isomerase (EC 5.3.1.16)): 4 of 4 genomes (lp_2556, LSEI_1430, LAF_0760, LGG_01439)
- hisF (Imidazole glycerol phosphate synthase cyclase subunit (EC 4.1.3.-)): 4 of 4 genomes (lp_2554, LSEI_1429, LAF_0761, LGG_01438)
- hisI (Phosphoribosyl-AMP cyclohydrolase (EC 3.5.4.19)): 4 of 4 genomes (lp_2553, LSEI_1428, LAF_0762, LGG_01437)
- hisE (Phosphoribosyl-ATP pyrophosphatase (EC 3.6.1.31)): 4 of 4 genomes (lp_2552, LSEI_1427, LAF_0763, LGG_01436)
- hisC (Histidinol-phosphate aminotransferase (EC 2.6.1.9) @ Biosynthetic Aromatic amino acid aminotransferase beta (EC 2.6.1.57)): 4 of 4 genomes (lp_2551, LSEI_1426, LAF_0764, LGG_01435)
